enabled by Aspa Mmus
GO-CAM causal activity model. Organism: Mus musculus.
Gene products: Aspa

Other statements:
- Aspa (active in cytosol) [direct assay: PMID 17254025]
- Aspa (active in myelin sheath) [direct assay: PMID 17254025]